Complex: Ubiquitin E3 ligase (Wsb1, Tceb1, Tceb2, Cul5, Rbx1)
Organism: Rattus norvegicus
Source: CORUM 5.0

Subunits:
Cul5
Elob
Eloc
Rbx1
Wsb1